Reaction: H+ + NADPH + Prostaglandin D2 <-> NADP+ + 9alpha,11beta-Prostaglandin F2 (SABIO-RK)

Bos taurus: prostaglandin-F synthase (EC 1.1.1.188), AKR1C3 (P05980). Source: Purification and characterization of prostaglandin F synthase from bovine liver (PMID 1605628).
  H+ + Prostaglandin D2 + NADPH => NADP+ + 9alpha,11beta-Prostaglandin F2; tissue lung; inhibited by Mercuric chloride; IC50(Mercury(II) chloride) 7e-06 M
  Prostaglandin D2 + H+ + NADPH => NADP+ + 9alpha,11beta-Prostaglandin F2; tissue lung; inhibited by Silver nitrate; IC50(Silver nitrate) 9e-06 M
  NADPH + Prostaglandin D2 + H+ => NADP+ + 9alpha,11beta-Prostaglandin F2; tissue lung; inhibited by Cadmium sulfate; IC50(Cadmium sulfate) 0.00035 M
  NADPH + H+ + Prostaglandin D2 => 9alpha,11beta-Prostaglandin F2 + NADP+; tissue lung; inhibited by Copper sulfate; IC50(Copper sulfate) 3e-06 M
  H+ + Prostaglandin D2 + NADPH => NADP+ + 9alpha,11beta-Prostaglandin F2; tissue lung; inhibited by Zinc sulfate; IC50(Zinc sulfate) 0.0005 M
  H+ + NADPH + Prostaglandin D2 => 9alpha,11beta-Prostaglandin F2 + NADP+; tissue lung; inhibited by Nickel sulfate; IC50(Nickel sulfate) 0.16 M
  Prostaglandin D2 + H+ + NADPH => 9alpha,11beta-Prostaglandin F2 + NADP+; tissue lung; inhibited by Manganese sulfate; IC50(Manganese sulfate) 0.16 M
Bos taurus: prostaglandin-F synthase (EC 1.1.1.188), AKR1C3 (P52897). Source: Purification and characterization of prostaglandin F synthase from bovine liver (PMID 1605628).
  H+ + NADPH + Prostaglandin D2 => 9alpha,11beta-Prostaglandin F2 + NADP+; tissue liver; rate law Michaelis-Menten; pH 6.5, 37 °C; concentration(Prostaglandin D2) 0 to 0.00015 M, concentration(NADPH) 0.0005 M, Km(Prostaglandin D2) 1e-05 M, Vmax 1.583e-06 mol s^-1 g^-1
  Prostaglandin D2 + H+ + NADPH => NADP+ + 9alpha,11beta-Prostaglandin F2; tissue liver; rate law Michaelis-Menten; pH 6.5, 37 °C; Km(NADPH) 3.3e-06 M, concentration(Prostaglandin D2) 0.00015 M, Vmax 1.65e-06 mol s^-1 g^-1
  NADPH + Prostaglandin D2 + H+ => NADP+ + 9alpha,11beta-Prostaglandin F2; tissue liver; inhibited by 9,10-Phenanthroquinone; rate law Competitive inhibition; pH 6.5, 37 °C; Vmax 1.583e-06 mol s^-1 g^-1, concentration(unknown compound) 0.00074 mg/ml, concentration(NADPH) 0.0005 M, Km(Prostaglandin D2) 1e-05 M, Ki(9,10-Phenanthroquinone) 9e-07 M, concentration(Prostaglandin D2) 4e-06 to 2.2e-05 M, concentration(9,10-Phenanthroquinone) 0 to 2e-06 M
  Prostaglandin D2 + H+ + NADPH => 9alpha,11beta-Prostaglandin F2 + NADP+; tissue liver; inhibited by p-Nitrobenzaldehyde; rate law Competitive inhibition; pH 6.5, 37 °C; Vmax 1.583e-06 mol s^-1 g^-1, concentration(NADPH) 0.0005 M, Km(Prostaglandin D2) 1e-05 M, concentration(Prostaglandin D2) 0 to 0.00015 M, Ki(p-Nitrobenzaldehyde) 2.3e-05 M
  Prostaglandin D2 + H+ + NADPH => 9alpha,11beta-Prostaglandin F2 + NADP+; tissue liver; inhibited by Mercuric chloride; IC50(Mercury(II) chloride) 0.0003 M
  H+ + NADPH + Prostaglandin D2 => NADP+ + 9alpha,11beta-Prostaglandin F2; tissue liver; inhibited by Silver nitrate; IC50(Silver nitrate) 5e-06 M
  H+ + Prostaglandin D2 + NADPH => NADP+ + 9alpha,11beta-Prostaglandin F2; tissue liver; inhibited by Cadmium sulfate; IC50(Cadmium sulfate) 0.00095 M
  H+ + NADPH + Prostaglandin D2 => 9alpha,11beta-Prostaglandin F2 + NADP+; tissue liver; inhibited by Copper sulfate; IC50(Copper sulfate) 0.0004 M
  Prostaglandin D2 + H+ + NADPH => NADP+ + 9alpha,11beta-Prostaglandin F2; tissue liver; inhibited by Zinc sulfate; IC50(Zinc sulfate) 0.0014 M
  NADPH + Prostaglandin D2 + H+ => NADP+ + 9alpha,11beta-Prostaglandin F2; tissue liver; inhibited by Quercetin; IC50(Quercetin) 3e-06 M
  NADPH + H+ + Prostaglandin D2 => NADP+ + 9alpha,11beta-Prostaglandin F2; tissue liver; inhibited by Ethacrynic acid; IC50(Ethacrynic acid) 4e-06 M
  Prostaglandin D2 + NADPH + H+ => NADP+ + 9alpha,11beta-Prostaglandin F2; tissue liver; inhibited by Fenbufen; IC50(Fenbufen) 4e-06 M
  Prostaglandin D2 + H+ + NADPH => NADP+ + 9alpha,11beta-Prostaglandin F2; tissue liver; inhibited by Mefenamic acid; IC50(Mefenamic acid) 5e-06 M
  H+ + Prostaglandin D2 + NADPH => 9alpha,11beta-Prostaglandin F2 + NADP+; tissue liver; inhibited by Indomethacin; IC50(Indomethacin) 2e-05 M
  Prostaglandin D2 + H+ + NADPH => NADP+ + 9alpha,11beta-Prostaglandin F2; tissue liver; inhibited by Disulfiram; IC50(Disulfiram) 6.6e-05 M
  Prostaglandin D2 + NADPH + H+ => 9alpha,11beta-Prostaglandin F2 + NADP+; tissue liver; inhibited by Rutin; IC50(Rutin) 7e-05 M
  H+ + NADPH + Prostaglandin D2 => 9alpha,11beta-Prostaglandin F2 + NADP+; tissue liver; inhibited by Clemastine; IC50(Clemastine) 0.00022 M
  NADPH + Prostaglandin D2 + H+ => NADP+ + 9alpha,11beta-Prostaglandin F2; tissue liver; inhibited by Benzoic anhydride; IC50(Benzoic anhydride) 0.00026 M
  Prostaglandin D2 + NADPH + H+ => NADP+ + 9alpha,11beta-Prostaglandin F2; tissue liver; inhibited by Aspirin; IC50(Acetylsalicylic acid) 0.00032 M
  Prostaglandin D2 + NADPH + H+ => 9alpha,11beta-Prostaglandin F2 + NADP+; tissue liver; inhibited by Cyproheptadine; IC50(Cyproheptadine) 0.0004 M
  NADPH + H+ + Prostaglandin D2 => 9alpha,11beta-Prostaglandin F2 + NADP+; tissue liver; inhibited by Valproic acid; IC50(Valproic acid) 0.0004 M
  Prostaglandin D2 + NADPH + H+ => 9alpha,11beta-Prostaglandin F2 + NADP+; tissue liver; inhibited by (+)-Catechin; IC50((+)-Catechin) 0.0004 M
  Prostaglandin D2 + H+ + NADPH => NADP+ + 9alpha,11beta-Prostaglandin F2; tissue liver; inhibited by Quercitrin; IC50(Quercitrin) 0.0005 M
  H+ + Prostaglandin D2 + NADPH => 9alpha,11beta-Prostaglandin F2 + NADP+; tissue liver; inhibited by Cromolyn; IC50(Cromolyn) 0.001 M
  H+ + Prostaglandin D2 + NADPH => 9alpha,11beta-Prostaglandin F2 + NADP+; tissue liver; inhibited by Flurbiprofen; IC50(Flurbiprofen) 0.0013 M
  Prostaglandin D2 + H+ + NADPH => 9alpha,11beta-Prostaglandin F2 + NADP+; tissue liver; inhibited by Ketoprofen; IC50(Ketoprofen) 0.0038 M
  NADPH + H+ + Prostaglandin D2 => 9alpha,11beta-Prostaglandin F2 + NADP+; tissue liver; inhibited by Cibacron blue 3GA; IC50(Cibacron blue 3GA) 8e-06 M
Bos taurus: prostaglandin-F synthase (EC 1.1.1.188), AKR1C3 (P52897). Source: cDNA cloning, expression, and mutagenesis study of liver-type Prostaglandin F Synthase (PMID 9867836).
  NADPH + Prostaglandin D2 => NADP+ + 9alpha,11beta-Prostaglandin F2; tissue liver; recombinant; pH 6.5, 37 °C; concentration(Prostaglandin D2) 0.0012 to 0.3 mg/ml, Km(Prostaglandin D2) 1.5e-05 M, kcat 0.01417 s^-1, kcat/Km(Prostaglandin D2) 950 M^-1 s^-1, specific enz. activity 3.833e-07 katal g^-1, concentration(NADPH) 0.0005 M
  Prostaglandin D2 + NADPH => 9alpha,11beta-Prostaglandin F2 + NADP+; tissue liver; Km(Prostaglandin D2) 0.00011 M, kcat 0.0135 s^-1, specific enz. activity 3.633e-07 katal g^-1, concentration(Prostaglandin D2) 0.0012 to 0.3 mg/ml, concentration(NADPH) 0.0005 M, kcat/Km(Prostaglandin D2) 116.7 M^-1 s^-1
  Prostaglandin D2 + NADPH => NADP+ + 9alpha,11beta-Prostaglandin F2; tissue liver; specific enz. activity 3.05e-07 katal g^-1, kcat 0.011 s^-1, Km(Prostaglandin D2) 0.000145 M, concentration(NADPH) 0.0005 M, kcat/Km(Prostaglandin D2) 83.33 M^-1 s^-1, concentration(Prostaglandin D2) 0.0012 to 0.3 mg/ml
  NADPH + Prostaglandin D2 => 9alpha,11beta-Prostaglandin F2 + NADP+; tissue liver; kcat/Km(Prostaglandin D2) 150 M^-1 s^-1, concentration(NADPH) 0.0005 M, Km(Prostaglandin D2) 7.5e-05 M, kcat 0.011 s^-1, specific enz. activity 3e-07 katal g^-1, concentration(Prostaglandin D2) 0.0012 to 0.3 mg/ml
  Prostaglandin D2 + NADPH => 9alpha,11beta-Prostaglandin F2 + NADP+; tissue liver; concentration(NADPH) 0.0005 M, kcat 0.06867 s^-1, concentration(Prostaglandin D2) 0.0012 to 0.3 mg/ml, specific enz. activity 1.872e-06 katal g^-1, kcat/Km(Prostaglandin D2) 383.3 M^-1 s^-1, Km(Prostaglandin D2) 0.00018 M
  Prostaglandin D2 + NADPH => NADP+ + 9alpha,11beta-Prostaglandin F2; tissue liver; concentration(Prostaglandin D2) 0.0012 to 0.3 mg/ml, Km(Prostaglandin D2) 5e-05 M, kcat 0.02817 s^-1, kcat/Km(Prostaglandin D2) 566.7 M^-1 s^-1, concentration(NADPH) 0.0005 M, specific enz. activity 7.633e-07 katal g^-1
  NADPH + Prostaglandin D2 => 9alpha,11beta-Prostaglandin F2 + NADP+; tissue liver; kcat/Km(Prostaglandin D2) 850 M^-1 s^-1, specific enz. activity 9.167e-07 katal g^-1, Km(Prostaglandin D2) 4e-05 M, kcat 0.03367 s^-1, concentration(NADPH) 0.0005 M, concentration(Prostaglandin D2) 0.0012 to 0.3 mg/ml
  Prostaglandin D2 + NADPH => NADP+ + 9alpha,11beta-Prostaglandin F2; tissue liver; specific enz. activity 2.267e-07 katal g^-1, concentration(Prostaglandin D2) 0.0012 to 0.3 mg/ml, kcat/Km(Prostaglandin D2) 83.33 M^-1 s^-1, kcat 0.0085 s^-1, Km(Prostaglandin D2) 0.0001 M, concentration(NADPH) 0.0005 M
Homo sapiens: prostaglandin-F synthase (EC 1.1.1.188), AKR1C1 (Q04828). Source: Relationship of human liver dihydrodiol dehydrogenases to hepatic bile-acid-binding protein and an oxidoreductase of human colon cells (PMID 8573067).
  9alpha,11beta-Prostaglandin F2 + NADP+ => Prostaglandin D2 + H+ + NADPH; tissue liver; recombinant; pH 7.4, 25 °C; Km(9alpha,11beta-Prostaglandin F2) 0.000138 M, concentration(NADP+) 0.00025 M, kcat 0.1183 s^-1
  NADP+ + 9alpha,11beta-Prostaglandin F2 => H+ + NADPH + Prostaglandin D2; tissue liver; pH 7.4, 25 °C; Km(9alpha,11beta-Prostaglandin F2) 0.000133 M, kcat 0.06833 s^-1, concentration(NADP+) 0.00025 M
Homo sapiens: trans-1,2-dihydrobenzene-1,2-diol dehydrogenase (EC 1.3.1.20), AKR1C2 (P52895). Source: Sequence of the cDNA of a human dihydrodiol dehydrogenase isoform (AKR1C2) and tissue distribution of its mRNA (PMID 9716498).
  NADP+ + 9alpha,11beta-Prostaglandin F2 => NADPH + H+ + Prostaglandin D2; tissue liver; rate law Michaelis-Menten; recombinant; pH 10, 25 °C; kcat 0.08333 s^-1, Km(9alpha,11beta-Prostaglandin F2) 0.00022 M, concentration(NADP+) 0.00025 M
  NADP+ + 9alpha,11beta-Prostaglandin F2 => NADPH + Prostaglandin D2 + H+; tissue liver; rate law Michaelis-Menten; pH 10, 25 °C; kcat 0.4167 s^-1, Km(9alpha,11beta-Prostaglandin F2) 0.000208 M, concentration(NADP+) 0.00025 M
Rattus norvegicus: estradiol 17beta-dehydrogenase (EC 1.1.1.62), Akr1c1 (Q3MHS3). Source: Molecular cloning of a novel type of rat cytoplasmic 17beta-hydroxysteroid dehydrogenase distinct from the type 5 isozyme (PMID 16788056).
  NADP+ + 9alpha,11beta-Prostaglandin F2 => NADPH + H+ + Prostaglandin D2; tissue liver; rate law Michaelis-Menten; recombinant; pH 7.4, 25 °C; kcat/Km(9alpha,11beta-Prostaglandin F2) 166.7 M^-1 s^-1, Km(9alpha,11beta-Prostaglandin F2) 0.000161 M, concentration(NADP+) 0.001 M, kcat 0.03 s^-1